Relations of Homo sapiens DHCR24 in Recon X, through Pathway Commons
Pathway Commons derived these pairs by rule from the database's reactions. Any PMIDs belong to those reactions, and may not test the pair.

DHCR24 catalyses a step that follows the step catalysed by DHCR7 [PMID 6833883, 9291139, 9465114, 10329655, 11519011, 11969204 and 5 more]; EBP [PMID 3037232, 9894009, 10391219, 11519011, 12133002, 17984220 and 2 more]; ECHS1 [PMID 7946524, 17984220, 19520779, 19520780]; GALE [PMID 7050120, 11117433]; HSD17B4 [PMID 12829805, 17984220, 19520779, 19520780]; SLC35A3 [PMID 1730575, 3093474, 7050120, 10393322, 15082721, 15607426 and 1 more]; SLC35B4 [PMID 1730575, 3093474, 7050120, 10393322, 15082721, 15607426 and 1 more]; SLC35D2 [PMID 1730575, 3093474, 7050120, 10393322, 15082721, 15607426 and 1 more]; TUBA8 [PMID 7946524, 17984220, 19520779, 19520780]; UGP2 [PMID 7050120, 9119383].
DHCR24 catalyses a step that precedes the step catalysed by ABAT [PMID 13672942, 15304357]; ALDH6A1 [PMID 1527093, 6418146, 10947204, 13672942]; ALG5 [PMID 7050120, 8280060, 10359825]; CH25H [PMID 6833883, 9852097, 11519011, 17015489, 17984220, 18216769 and 2 more]; CYP46A1 [PMID 6833883, 10377398, 11519011, 11969205, 14640697, 17015489 and 6 more]; CYP7A1 [PMID 1175606, 2384150, 6833883, 7925343, 11013305, 11519011 and 11 more]; EBP [PMID 10391218, 10391219, 11519011, 14404284, 17984220, 19520779 and 2 more]; ENPP1 [PMID 7050120]; ENPP2 [PMID 7050120]; GALE [PMID 7050120, 11117433]; GYG1 [PMID 7050120, 8602861, 9857012, 15238248]; GYG2 [PMID 7050120, 8602861, 9857012, 15238248]; GYS1 [PMID 7050120, 8602861, 9857012, 15238248]; GYS2 [PMID 7050120, 8602861, 9857012, 15238248]; SC5D [PMID 3037232, 10344195, 10786622, 11519011, 12189593, 17984220 and 2 more]; SLC35A3 [PMID 1730575, 3093474, 7050120, 10393322, 15082721, 15607426 and 1 more]; SLC35B4 [PMID 1730575, 3093474, 7050120, 10393322, 15082721, 15607426 and 1 more]; SLC35D2 [PMID 1730575, 3093474, 7050120, 10393322, 15082721, 15607426 and 1 more]; SOAT1 [PMID 6833883, 8049197, 8407899, 9020103, 9756920, 9857049 and 11 more]; STS [PMID 1606923, 6833883, 10049998, 17015489, 17984220, 18216769 and 2 more]; UGCG [PMID 7050120, 8643456]; UGDH [PMID 7050120, 9296457, 9737970]; UGP2 [PMID 7050120, 9119383].
DHCR24 controls consumption of 3-hydroxypropionate [PMID 13672942]; 5alpha-cholesta-7,24-dien-3beta-ol [PMID 3037232, 11519011, 17984220, 19520779, 19520780]; desmosterol [PMID 6833883, 11519011, 17015489, 17984220, 18216769, 19520779 and 2 more]; zymosterol [PMID 11519011, 14404284, 17984220, 19520779, 19520780, 26114596].
DHCR24 controls production of 3-oxopropanoate [PMID 13672942]; 5alpha-cholest-7-en-3beta-ol [PMID 3037232, 11519011, 17984220, 19520779, 19520780]; 5alpha-cholest-8-en-3beta-ol [PMID 11519011, 14404284, 17984220, 19520779, 19520780, 26114596]; FAD [PMID 17984220, 19520779, 19520780]; cholesterol [PMID 6833883, 11519011, 17015489, 17984220, 18216769, 19520779 and 2 more].
DHCR24 controls transport of the chemical UDP-D-glucose(2-) [PMID 7050120].